A KEGG ortholog group

[Functional classification]
- KEGG Orthology (KO) > Brite Hierarchies > Protein families: signaling and cellular processes > Domain-containing proteins not elsewhere classified
- Domain-containing proteins not elsewhere classified > PDZ domain-containing proteins > Other PDZ domain-containing proteins

Name of this ortholog: Golgi-associated PDZ and coiled-coil motif-containing protein
KEGG ortholog K24054
Symbol: GOPC

[Genes in model organisms]
- Homo sapiens (human): GOPC
- Mus musculus (house mouse): Gopc
- Caenorhabditis elegans (nematode): gopc-1
- Rattus norvegicus (rat): Gopc
- Danio rerio (zebrafish): gopc

[References]
- Neudauer CL et al. PIST: a novel PDZ/coiled-coil domain binding partner for the rho-family GTPase TC10. Biochem Biophys Res Commun 280:541-7 (2001) PMID:11162552
